# TBC1 domain family member 2B
KEGG ortholog K20166
Symbol: TBC1D2B

## Diseases
Syndromic neurodevelopmental disorder (H02459)

## Functional classification
KEGG Orthology (KO) > Brite Hierarchies > Protein families: genetic information processing > Membrane trafficking
Membrane trafficking > Protein recycling > Rab GTPases and associated proteins > Other Rab GTPase associated proteins

## Genes in model organisms
Homo sapiens (human): TBC1D2B
Mus musculus (house mouse): Tbc1d2b
Caenorhabditis elegans (nematode): tbc-2
Rattus norvegicus (rat): Tbc1d2b
Danio rerio (zebrafish): tbc1d2b

## Cross-references
GO: 0005096 0017137

## References
Popovic D et al. Rab GTPase-activating proteins in autophagy: regulation of endocytic and autophagy pathways by direct binding to human ATG8 modifiers. Mol Cell Biol 32:1733-44 (2012) doi:10.1128/MCB.06717-11
